Reaction: acetyl-CoA + ethanol = CoA + Acetic ester
Not balanced or not checked.
Compounds:
- acetyl-CoA (MNXM1104266; chebi:57288), C23H34N7O17P3S, charge -4, SMILES CC(=O)SCCNC(=O)CCNC(=O)[C@H](O)C(C)(C)COP(=O)([O-])OP(=O)([O-])OC[C@H]1O[C@@H](N2C=NC3=C2N=CN=C3N)[C@H](O)[C@@H]1OP(=O)([O-])[O-]
- ethanol (MNXM1108092; chebi:16236), C2H6O, charge 0, SMILES CCO
- CoA (MNXM727276; chebi:57287), C21H32N7O16P3S, charge -4, SMILES CC(C)(COP(=O)([O-])OP(=O)([O-])OC[C@H]1O[C@@H](N2C=NC3=C2N=CN=C3N)[C@H](O)[C@@H]1OP(=O)([O-])[O-])[C@@H](O)C(=O)NCCC(=O)NCCS
- Acetic ester (MNXM729092; biggM:aces)

The same reaction in each source database:
- BiGG: Coenzyme A + Acetic ester C4H8O2 = Acetyl-CoA + Ethanol

Names: Alcohol Acetyltransferase ethanol

Source identifiers: BiGG OHACT1
MetaNetX MNXR145838
